L-lysine biosynthesis via DAP pathway in Actinosynnema pretiosum subsp. auranticum

Class: Amino-acid biosynthesis

Sub-pathway: L-lysine from DL-2,6-diaminopimelate
Step 1 of 1: Diaminopimelate decarboxylase, gene lysA, UniProt O69203, EC 4.1.1.20
  meso-2,6-diaminopimelate + H(+) = L-lysine + CO2 [RHEA:15101]
  Cofactors: pyridoxal 5'-phosphate
  Function: Specifically catalyzes the decarboxylation of meso-diaminopimelate (meso-DAP) to L-lysine.
  Evidence for the pathway: by sequence model
